Pathway figure: Comparative insights into Fusobacterium nucleatum and Helicobacter pylori in human cancers
Paper: Comparative insights into Fusobacterium nucleatum and Helicobacter pylori in human cancers. Alua Gusmaulemova, et al. Front Microbiol. 2025;16(NA). PMC12583222, F3
Automatic matches of the figure's words to Homo sapiens gene names (unchecked): TIGIT, IL1B, TNF, CTNNB1

Caption: Schematic representation of CagA-induced signaling pathway in gastric epithelial cells
